(+)-Maackiain <=> (+)-6a-Hydroxymaackiain
KEGG reaction R07749

[Equation]
(+)-Maackiain <=> (+)-6a-Hydroxymaackiain

[Compounds]
(+)-Maackiain (C16229, C16H12O5)
(+)-6a-Hydroxymaackiain (C16230, C16H12O6)

[Substrate-product pairs]
(+)-Maackiain / (+)-6a-Hydroxymaackiain (RC01585)

[Pathways]
Isoflavonoid biosynthesis (map00943)
Biosynthesis of secondary metabolites (map01110)

[Comment]
unclear reaction
